Equation: dihydroxyacetone phosphate + an acyl-CoA = a 1-acylglycerone 3-phosphate + CoA
Left side:
- dihydroxyacetone phosphate [glycerone phosphate(2−)]: CHEBI:57642; formula C3H5O6P, charge -2; SMILES O=C(CO)COP(=O)([O-])[O-]
- an acyl-CoA [acyl-CoA(4−)]: CHEBI:58342; formula C22H31N7O17P3SR, charge -4; SMILES [1*]C(=O)SCCNC(=O)CCNC(=O)[C@H](O)C(C)(C)COP(=O)([O-])OP(=O)([O-])OC[C@H]1O[C@@H](n2cnc3c(N)ncnc32)[C@H](O)[C@@H]1OP(=O)([O-])[O-]
Right side:
- a 1-acylglycerone 3-phosphate [1-acylglycerone 3-phosphate(2−)]: CHEBI:57534; formula C4H4O7PR, charge -2; SMILES *C(=O)OCC(=O)COP(=O)([O-])[O-]
- CoA [coenzyme A(4−)]: CHEBI:57287; formula C21H32N7O16P3S, charge -4; SMILES CC(C)(COP(=O)([O-])OP(=O)([O-])OC[C@H]1O[C@@H](n2cnc3c(N)ncnc32)[C@H](O)[C@@H]1OP(=O)([O-])[O-])[C@@H](O)C(=O)NCCC(=O)NCCS
Reaction SMILES (left to right): O=C(CO)COP(=O)([O-])[O-].[1*]C(=O)SCCNC(=O)CCNC(=O)[C@H](O)C(C)(C)COP(=O)([O-])OP(=O)([O-])OC[C@H]1O[C@@H](N2C=NC3=C2N=CN=C3N)[C@H](O)[C@@H]1OP(=O)([O-])[O-]>>*C(=O)OCC(=O)COP(=O)([O-])[O-].CC(C)(COP(=O)([O-])OP(=O)([O-])OC[C@H]1O[C@@H](N2C=NC3=C2N=CN=C3N)[C@H](O)[C@@H]1OP(=O)([O-])[O-])[C@@H](O)C(=O)NCCC(=O)NCCS
Status: approved, chemically balanced.
General form of 1 reaction(s):
- dihydroxyacetone phosphate + hexadecanoyl-CoA = 1-hexadecanoylglycerone 3-phosphate + CoA (RHEA:40715)

Enzymes curated in Swiss-Prot (7 proteins, 6 organisms):
- Homo sapiens (Human): GNPAT (O15228; physiological direction left-to-right; experimental; PMID:10395968, PMID:11152660, PMID:15687349)
- Mus musculus (Mouse): Gnpat (P98192; physiological direction left-to-right; experimental; PMID:10395968, PMID:12874108)
- Oryctolagus cuniculus (Rabbit): GNPAT (G1SPE9; physiological direction left-to-right; experimental; PMID:9459311)
- Saccharomyces cerevisiae (strain ATCC 204508 / S288c) (Baker's yeast): SCT1 (P32784; experimental; PMID:11544256); GPT2 (P36148; experimental; PMID:11544256)
- Bos taurus (Bovine): GNPAT (A4IF87; physiological direction left-to-right; by similarity)
- Rattus norvegicus (Rat): Gnpat (Q9ES71; physiological direction left-to-right; by similarity)

Literature: PMID:6746639, PMID:6271231, PMID:11544256

Enzyme classification: EC 2.3.1.42, glycerone-phosphate O-acyltransferase
Gene Ontology function: GO:0016287 glycerone-phosphate O-acyltransferase activity
Cross-references: MetaCyc 2.3.1.42-RXN; KEGG R01013
Rhea entry RHEA:17657.
